GXYLT1 (glucoside xylosyltransferase 1)
Signalling relations curated in SPIKE. Organism: Homo sapiens.

- Interacts with: TRAF6 (Y2H) [PMID 17145710, 17353931]; FBXO11 (Y2H) [PMID 17145710, 17353931]; ATG5 (Y2H) [PMID 17145710, 17353931]; RIPK2 (Y2H) [PMID 17145710, 17353931]